Pyridoxal 5'-phosphate biosynthesis in Mycobacterium leprae (strain TN)

Class: Cofactor biosynthesis

Member: Pyridoxal 5'-phosphate synthase subunit PdxS, gene pdxS (ML0450), UniProt O07145, EC 4.3.3.6
  aldehydo-D-ribose 5-phosphate + D-glyceraldehyde 3-phosphate + L-glutamine = pyridoxal 5'-phosphate + L-glutamate + phosphate + 3 H2O + H(+) [RHEA:31507]
  Evidence for the pathway: by sequence model
Member: Pyridoxal 5'-phosphate synthase subunit PdxT, gene pdxT (ML0474), UniProt Q9CCT5, EC 4.3.3.6, 3.5.1.2
  aldehydo-D-ribose 5-phosphate + D-glyceraldehyde 3-phosphate + L-glutamine = pyridoxal 5'-phosphate + L-glutamate + phosphate + 3 H2O + H(+) [RHEA:31507]
  L-glutamine + H2O = L-glutamate + NH4(+) [RHEA:15889]
  Evidence for the pathway: by sequence model
